GDA (Homo sapiens): relations recorded in HumanCyc
Pathway Commons derived these pairs by rule from the database's reactions. Any PMIDs belong to those reactions, and may not test the pair.

GDA catalyses a step that follows the step catalysed by QTRT1 [PMID 2372926, 3966794, 10075721, 11255023, 19414587, 19470646 and 2 more]; QTRT2 [PMID 2372926, 3966794, 10075721, 11255023, 19414587, 19470646 and 2 more].
GDA catalyses a step that precedes the step catalysed by CPS1 [PMID 2372926, 3966794, 6249820, 7248316, 10075721, 20023034]; GLUL [PMID 2372926, 3966794, 8551033, 9359847, 10075721, 16267323 and 3 more]; GMPR [PMID 2372926, 3966794, 10075721, 20023034]; GMPR2 [PMID 2372926, 3966794, 10075721, 20023034]; GNPDA1 [PMID 2372926, 3966794, 10075721, 20023034]; GNPDA2 [PMID 2372926, 3966794, 10075721, 20023034].
GDA controls consumption of ammeline [PMID 20023034].
GDA controls production of ammelide [PMID 20023034].